MNXR196350: 7,8-dihydroneopterin 2',3'-cyclic phosphate 3'-phosphodiesterase

Reaction: 7,8-dihydroneopterin 3'-phosphate (MNXM1364433) + H(+) (MNXM1) = 7,8-dihydroneopterin 2',3'-cyclic phosphate (MNXM1369076) + H2O (WATER)
Mass and charge balanced.
Compounds:
- 7,8-dihydroneopterin 3'-phosphate (MNXM1364433; chebi:58762), C9H12N5O7P, charge -2, SMILES NC1=NC2=C(N=C([C@H](O)[C@H](O)COP(=O)([O-])[O-])CN2)C(=O)N1
- H(+) (MNXM1; mnx:PROTON), H, charge 1, SMILES [H+]
- 7,8-dihydroneopterin 2',3'-cyclic phosphate (MNXM1369076; chebi:58854), C9H11N5O6P, charge -1, SMILES NC1=NC2=C(N=C([C@H](O)[C@H]3COP(=O)([O-])O3)CN2)C(=O)N1
- H2O (WATER; mnx:WATER), H2O, charge 0, SMILES [H]O[H]
EC numbers: 3.1.4.56 (7,8-dihydroneopterin 2',3'-cyclic phosphate phosphodiesterase)

The same reaction in each source database:
- KEGG R10344 (7,8-dihydroneopterin 2',3'-cyclic phosphate 3'-phosphodiesterase): 7,8-Dihydroneopterin 2',3'-cyclic phosphate + H2O <=> Dihydroneopterin phosphate
- MetaCyc RXN-12356 (7,8-dihydro-D-neopterin 2',3'-cyclic phosphate phosphodiesterase): 7,8-dihydroneopterin 2',3'-cyclic phosphate + H2O => H+ + 7,8-dihydroneopterin 3'-phosphate
- Rhea 35799: 7,8-dihydroneopterin 2',3'-cyclic phosphate + H2O = 7,8-dihydroneopterin 3'-phosphate + H(+)
